TRAPPC3 (Homo sapiens): relations recorded in Comparative Toxicogenomics Database

TRAPPC3 is affected by (-)-epigallocatechin 3-gallate [PMID 22079256]; CH-223191 [PMID 28655636]; Resveratrol [PMID 23557933]; Vitamin E [PMID 19244175]; aristolochic acid A [PMID 33212167]; atrazine [PMID 22378314]; benzo[a]pyrene [PMID 27901495]; bisphenol A [PMID 33376534]; butan-1-ol [PMID 29432896]; cadmium atom [PMID 35301059]; cisplatin [PMID 27392435]; diazinon [PMID 22964155]; ivermectin [PMID 32959892]; picoxystrobin [PMID 33512557]; potassium chromate [PMID 22079256]; rotenone [PMID 33512557]; temozolomide [PMID 31758290]; valproic acid [PMID 28001369]; vorinostat [PMID 20543569].